2-tolidine
Gallus gallus, Comparative Toxicogenomics Database, MeSH C009501

Interactions in context:
- 2-tolidine inhibits the reaction [[6-fluorotestosterone co-treated with Norgestrel] binds to and results in increased activity of AR protein] (PMID 33049310)
- 2-tolidine binds to and results in increased activity of ESR1 protein (PMID 33049310)
